protein INCA1
KEGG ortholog K28426
Symbol: INCA1

## Functional classification
KEGG Orthology (KO) > Brite Hierarchies > Protein families: genetic information processing > Chromosome and associated proteins
Chromosome and associated proteins > Eukaryotic type > Centrosome formation proteins > Kinases and associated factors > Kinase associated protein

## Genes in model organisms
Homo sapiens (human): INCA1
Mus musculus (house mouse): Inca1
Rattus norvegicus (rat): Inca1
Danio rerio (zebrafish): 137495537

## Cross-references
GO: 0004861

## References
Diederichs S et al. Identification of interaction partners and substrates of the cyclin A1-CDK2 complex. J Biol Chem 279:33727-41 (2004) doi:10.1074/jbc.M401708200
